Pathway: L-arginine biosynthesis
Organism: Staphylococcus epidermidis (strain ATCC 35984 / DSM 28319 / BCRC 17069 / CCUG 31568 / BM 3577 / RP62A)

Class: Amino-acid biosynthesis

Regulator: Arginine repressor, gene argR (SERP1081), UniProt Q5HP32
  Location: Cytoplasm
  Function: Regulates arginine biosynthesis genes.

Sub-pathway: L-ornithine and N-acetyl-L-glutamate from L-glutamate and N(2)-acetyl-L-ornithine (cyclic)
Step 1 of 1: Arginine biosynthesis bifunctional protein ArgJ, gene argJ (SERP1091), UniProt Q5HP22, EC 2.3.1.35, 2.3.1.1
  N(2)-acetyl-L-ornithine + L-glutamate = N-acetyl-L-glutamate + L-ornithine [RHEA:15349]
  L-glutamate + acetyl-CoA = N-acetyl-L-glutamate + CoA + H(+) [RHEA:24292]
  Location: Cytoplasm
  Function: Catalyzes two activities which are involved in the cyclic version of arginine biosynthesis: the synthesis of N-acetylglutamate from glutamate and acetyl-CoA as the acetyl donor, and of ornithine by transacetylation between N(2)-acetylornithine and glutamate.
  Evidence for the pathway: by sequence model

Sub-pathway: N(2)-acetyl-L-ornithine from L-glutamate
Step 1 of 4: Arginine biosynthesis bifunctional protein ArgJ, gene argJ (SERP1091), UniProt Q5HP22, EC 2.3.1.35, 2.3.1.1
  N(2)-acetyl-L-ornithine + L-glutamate = N-acetyl-L-glutamate + L-ornithine [RHEA:15349]
  L-glutamate + acetyl-CoA = N-acetyl-L-glutamate + CoA + H(+) [RHEA:24292]
  Location: Cytoplasm
  Function: Catalyzes two activities which are involved in the cyclic version of arginine biosynthesis: the synthesis of N-acetylglutamate from glutamate and acetyl-CoA as the acetyl donor, and of ornithine by transacetylation between N(2)-acetylornithine and glutamate.
  Evidence for the pathway: by sequence model
Step 2 of 4: Acetylglutamate kinase, gene argB (SERP1090), UniProt Q5HP23, EC 2.7.2.8
  N-acetyl-L-glutamate + ATP = N-acetyl-L-glutamyl 5-phosphate + ADP [RHEA:14629]
  Location: Cytoplasm
  Evidence for the pathway: by sequence model
Step 3 of 4: N-acetyl-gamma-glutamyl-phosphate reductase, gene argC (SERP1092), UniProt Q5HP21, EC 1.2.1.38
  N-acetyl-L-glutamate 5-semialdehyde + phosphate + NADP(+) = N-acetyl-L-glutamyl 5-phosphate + NADPH + H(+) [RHEA:21588]
  Location: Cytoplasm
  Evidence for the pathway: by sequence model
Step 4 of 4: Acetylornithine aminotransferase, gene argD (SERP1089), UniProt Q5HP24, EC 2.6.1.11
  N(2)-acetyl-L-ornithine + 2-oxoglutarate = N-acetyl-L-glutamate 5-semialdehyde + L-glutamate [RHEA:18049]
  Cofactors: pyridoxal 5'-phosphate
  Location: Cytoplasm
  Evidence for the pathway: by sequence model

Sub-pathway: carbamoyl phosphate from bicarbonate
Step 1 of 1: Carbamoyl phosphate synthase small chain, gene carA (SERP0768), UniProt Q5HPY9, EC 6.3.5.5
  hydrogencarbonate + L-glutamine + 2 ATP + H2O = carbamoyl phosphate + L-glutamate + 2 ADP + phosphate + 2 H(+) [RHEA:18633]
  L-glutamine + H2O = L-glutamate + NH4(+) [RHEA:15889]
  Evidence for the pathway: by sequence model
Step 1 of 1: Carbamoyl phosphate synthase large chain, gene carB (SERP0769), UniProt Q5HPY8, EC 6.3.4.16, 6.3.5.5
  hydrogencarbonate + L-glutamine + 2 ATP + H2O = carbamoyl phosphate + L-glutamate + 2 ADP + phosphate + 2 H(+) [RHEA:18633]
  hydrogencarbonate + NH4(+) + 2 ATP = carbamoyl phosphate + 2 ADP + phosphate + 2 H(+) [RHEA:18029]
  Cofactors: Mg(2+), Mn(2+)
  Function: Large subunit of the glutamine-dependent carbamoyl phosphate synthetase (CPSase). CPSase catalyzes the formation of carbamoyl phosphate from the ammonia moiety of glutamine, carbonate, and phosphate donated by ATP, constituting the first step of 2 biosynthetic pathways, one leading to arginine and/or urea and the other to pyrimidine nucleotides. The large subunit (synthetase) binds the substrates ammonia (free or transferred from glutamine from the small subunit), hydrogencarbonate and ATP and carries out an ATP-coupled ligase reaction, activating hydrogencarbonate by forming carboxy phosphate which reacts with ammonia to form carbamoyl phosphate.
  Evidence for the pathway: by sequence model

Sub-pathway: L-arginine from L-ornithine and carbamoyl phosphate
Step 2 of 3: Argininosuccinate synthase, gene argG (SERP0549), UniProt Q5HQK0, EC 6.3.4.5
  L-citrulline + L-aspartate + ATP = 2-(N(omega)-L-arginino)succinate + AMP + diphosphate + H(+) [RHEA:10932]
  Location: Cytoplasm
  Evidence for the pathway: by sequence model
Step 3 of 3: Argininosuccinate lyase, gene argH (SERP0548), UniProt Q5HQK1, EC 4.3.2.1
  2-(N(omega)-L-arginino)succinate = fumarate + L-arginine [RHEA:24020]
  Location: Cytoplasm
  Evidence for the pathway: by sequence model
